Operon: iraP
Organism: Escherichia coli K-12 MG1655
Source: RegulonDB 14.5
Location: 401386-401646, forward strand
Promoter sequences: the transcription start is the capital letter

Genes in order:
1. iraP (b0382): anti-adaptor protein IraP

Transcription units:
- iraP, from promoter iraPp1 (sigma70), start -67 from iraP, sequence gctggtaatcaaacaaaaaatatttgcgcaaagtatttcctttgtcataaaaataatactTccagacactatgaagttgtg; activated by ppGpp, DksA-ppGpp, CsgD. Strong evidence, PMID 17640895, 21070640, 32211022.
- iraP, from promoter iraPp2, start -23 from iraP, sequence tcataaaaataatacttccagacactatgaagttgtgaaacataatgttaacttctccatActttggataaggaaatacag. Weak evidence, PMID 21070640, 32211022.
